Curated chemical-gene interactions, Comparative Toxicogenomics Database
Organism: Gallus gallus

Interactions in context:
- BRCA1 protein affects the susceptibility to the compound (PMID 32876438)
- dimedone affects the reaction [BRCA1 protein affects the susceptibility to the compound] (PMID 32876438)
- Formaldehyde affects the reaction [BRCA1 protein affects the susceptibility to the compound] (PMID 32876438)
- Methenamine affects the reaction [BRCA1 protein affects the susceptibility to the compound] (PMID 32876438)
- BRCA2 protein affects the susceptibility to the compound (PMID 32876438)
- dimedone affects the reaction [BRCA2 protein affects the susceptibility to the compound] (PMID 32876438)
- Formaldehyde affects the reaction [BRCA2 protein affects the susceptibility to the compound] (PMID 32876438)
- Methenamine affects the reaction [BRCA2 protein affects the susceptibility to the compound] (PMID 32876438)
- dimedone affects the reaction [FANCD2 protein affects the susceptibility to the compound] (PMID 32876438)
- FANCD2 protein affects the susceptibility to the compound (PMID 32876438)
- Formaldehyde affects the reaction [FANCD2 protein affects the susceptibility to the compound] (PMID 32876438)
- LIG4 protein affects the susceptibility to the compound (PMID 32876438)
- PRKDC protein affects the susceptibility to the compound (PMID 32876438)
- dimedone affects the reaction [RAD54L protein affects the susceptibility to the compound] (PMID 32876438)
- Formaldehyde affects the reaction [RAD54L protein affects the susceptibility to the compound] (PMID 32876438)
- RAD54L protein affects the susceptibility to the compound (PMID 32876438)
- XRCC2 protein affects the susceptibility to the compound (PMID 32876438)
- XRCC3 protein affects the susceptibility to the compound (PMID 32876438)
- XRCC6 protein affects the susceptibility to the compound (PMID 32876438)

Effects on cell and tissue processes:
- dimedone inhibits the reaction [the compound results in increased cell death], in Lymphocytes, Cell Line, Tumor (PMID 32876438)
- the compound results in increased cell death, in Lymphocytes, Cell Line, Tumor (PMID 32876438)
- BRCA1 protein affects the reaction [the compound results in decreased cellular metabolic process], in Lymphocytes, Cell Line, Tumor (PMID 32876438)
- [BRCA1 protein affects the susceptibility to the compound] which affects cellular metabolic process, in Lymphocytes, Cell Line, Tumor (PMID 32876438)
- BRCA2 protein affects the reaction [the compound results in decreased cellular metabolic process], in Lymphocytes, Cell Line, Tumor (PMID 32876438)
- [BRCA2 protein affects the susceptibility to the compound] which affects cellular metabolic process, in Lymphocytes, Cell Line, Tumor (PMID 32876438)
- the compound results in decreased cellular metabolic process, in Lymphocytes, Cell Line, Tumor (PMID 32876438)
- FANCD2 protein affects the reaction [the compound results in decreased cellular metabolic process], in Lymphocytes, Cell Line, Tumor (PMID 32876438)
- [FANCD2 protein affects the susceptibility to the compound] which affects cellular metabolic process, in Lymphocytes, Cell Line, Tumor (PMID 32876438)
- LIG4 protein affects the reaction [the compound results in decreased cellular metabolic process], in Lymphocytes, Cell Line, Tumor (PMID 32876438)
- [LIG4 protein affects the susceptibility to the compound] which affects cellular metabolic process, in Lymphocytes, Cell Line, Tumor (PMID 32876438)
- Methenamine affects the reaction [BRCA1 protein affects the reaction [the compound results in decreased cellular metabolic process]], in Lymphocytes, Cell Line, Tumor (PMID 32876438)
- Methenamine affects the reaction [BRCA2 protein affects the reaction [the compound results in decreased cellular metabolic process]], in Lymphocytes, Cell Line, Tumor (PMID 32876438)
- PRKDC protein affects the reaction [the compound results in decreased cellular metabolic process], in Lymphocytes, Cell Line, Tumor (PMID 32876438)
- [PRKDC protein affects the susceptibility to the compound] which affects cellular metabolic process, in Lymphocytes, Cell Line, Tumor (PMID 32876438)
- RAD54L protein affects the reaction [the compound results in decreased cellular metabolic process], in Lymphocytes, Cell Line, Tumor (PMID 32876438)
- [RAD54L protein affects the susceptibility to the compound] which affects cellular metabolic process, in Lymphocytes, Cell Line, Tumor (PMID 32876438)
- XRCC2 protein affects the reaction [the compound results in decreased cellular metabolic process], in Lymphocytes, Cell Line, Tumor (PMID 32876438)
- [XRCC2 protein affects the susceptibility to the compound] which affects cellular metabolic process, in Lymphocytes, Cell Line, Tumor (PMID 32876438)
- XRCC3 protein affects the reaction [the compound results in decreased cellular metabolic process], in Lymphocytes, Cell Line, Tumor (PMID 32876438)
- [XRCC3 protein affects the susceptibility to the compound] which affects cellular metabolic process, in Lymphocytes, Cell Line, Tumor (PMID 32876438)
- XRCC6 protein affects the reaction [the compound results in decreased cellular metabolic process], in Lymphocytes, Cell Line, Tumor (PMID 32876438)
- [XRCC6 protein affects the susceptibility to the compound] which affects cellular metabolic process, in Lymphocytes, Cell Line, Tumor (PMID 32876438)

Compound: Doxorubicin (MeSH D004317)
